Organism: Homo sapiens
Source: Almen2009, functional category of intercellular communication
Parent category: ion channel

Members (9):
CNGA1, CNGA2, CNGA4, CNGB1, CNGB3, HCN1, HCN2, HCN3, HCN4

Category: cyclic nucleotide gated